Taffi2014 - Extension of metabolic reconstruction of Pseudomonas putida KT2440 with aerobic pathway of PCBs degradation (BioModels MODEL1407250000): genome-scale metabolic model of Pseudomonas putida

The model has 1074 reactions, 923 metabolites and 754 genes. Metabolites by compartment: cytoplasm 709, periplasm 125, extracellular 89.

Subsystems (reactions, genes):
- Transport: 152, 103
- Exchange and demand reactions: 107, 0
- Glycerophospholipid Metabolism: 62, 14
- Fatty Acid Biosynthesis: 58, 12
- Purine Metabolism: 52, 32
- Fatty Acid Metabolism: 36, 12
- Porphyrin and Chlorophyll Metabolism: 34, 32
- Pyrimidine Metabolism: 34, 23
- Toluene Pathway: 32, 16
- B-Ketoadipate pathway: 32, 36
- PHAs Metabolism: 27, 5
- Arginine and Proline Metabolism: 26, 38
- Glycine, Serine and threonine metabolism: 25, 42
- Glycolysis: 22, 26
- Lysine Metabolism: 21, 24
- Phenylalanine Tyrosine Tryptophan Biosynthesis: 20, 24
- Valine, leucine and isoleucine degradation: 18, 9
- Glutamate Metabolism: 18, 22
- TCA Cycle: 17, 22
- Methionine Metabolism: 16, 14
- Histidine Metabolism: 15, 16
- Dioxin degradation: 15, 8
- Pantothenate and CoA Biosynthesis: 13, 14
- Reactions with no subsystem: 13, 17
- Sulfur Metabolism: 13, 12
- Lysine Biosynthesis: 13, 13
- Valine, Leucine, and Isoleucine Metabolism: 12, 11
- Urea cycle/amino group metabolism: 11, 14
- Folate Biosynthesis: 11, 10
- Steroid biosynthesis: 10, 9
- Gluconeogenesis: 9, 11
- Riboflavin Metabolism: 9, 9
- Oxidative Phosphorylation: 9, 45
- Vitamin B6 Metabolism: 8, 8
- Alanine and Aspartate Metabolism: 8, 7
- Nicotinate and Nicotinamide: 8, 8
- Homogentisate Pathway: 7, 8
- Peptidoglycan Biosynthesis: 7, 7
- Pentose Phosphate Pathway: 7, 6
- Nicotinic acid pathway: 6, 0
- Propanoate Metabolism: 6, 5
- One Carbon pool by folate: 6, 8
- Phenylacetyl-CoA pathway: 6, 13
- Cysteine Metabolism: 5, 4
- Aminosugar Metabolism: 5, 4
- Nitrogen Metabolism: 4, 7
- Gallic acid Metabolism: 4, 1
- Glycolate metabolism: 4, 6
- Ribose Metabolism: 4, 3
- Synthesis and degradation of Ketones Bodies: 3, 4
- Thiamine Metabolism: 2, 2
- Methane Metabolism: 2, 8
- Fructose Metabolism: 2, 3
- Pyruvate Met: 2, 2
- Other: 1, 3
- Purine metabolism: 1, 1
- Glutathione Metabolism: 1, 3
- others: 1, 2
- Glycine and Serine Metabolism: 1, 1
- Glutamate metabolism: 1, 1

Biomass reaction BiomassKT TEMP (based on Ecoli, arbitrary values for lipids and heme): 0.05 5-Methyltetrahydrofolate + 5e-05 Acetyl-CoA + 0.488 L-Alanine + 0.001 AMP + 0.281 L-Arginine + 0.229 L-Asparagine + 0.229 L-Aspartate + 45.7318 ATP + 6e-06 Coenzyme A + 0.0005 cyclopropane phosphatidylethanolamine (dihexadec-9,10-cyclo-anoyl, n-C16:0 cyclo) + 0.0005 cyclopropane phosphatidylethanolamine (dioctadec-11,12-cyclo-anoyl, n-C18:0 cyclo) + 0.0005 cyclopropane phosphatidylglycerol (dihexadec-9,10-cyclo-anoyl, n-C16:0 cyclo) + 0.0005 cyclopropane phosphatidylglycerol (dioctadec-11,12-cyclo-anoyl, n-C18:0 cyclo) + 0.126 CTP + 0.087 L-Cysteine + 0.0247 dATP + 0.0254 dCTP + 0.0254 dGTP + 0.0247 dTTP + 1e-05 Flavin adenine dinucleotide oxidized + 0.25 L-Glutamine + 0.25 L-Glutamate + 0.582 Glycine + 0.203 GTP + 45.5608 H2O + 0.0005 Heme O + 0.09 L-Histidine + 0.276 L-Isoleucine + 0.428 L-Leucine + 0.326 L-Lysine + 0.146 L-Methionine + 0.00215 Nicotinamide adenine dinucleotide + 5e-05 Nicotinamide adenine dinucleotide - reduced + 0.00013 Nicotinamide adenine dinucleotide phosphate + 0.0004 Nicotinamide adenine dinucleotide phosphate - reduced + 0.0005 phosphatidylethanolamine (didodecanoyl, n-C12:0) + 0.0005 phosphatidylethanolamine (dihexadecanoyl, n-C16:0) + 0.0005 phosphatidylethanolamine (dihexadec-9enoyl, n-C16:1) + 0.0005 phosphatidylethanolamine (dioctadecanoyl, n-C18:0) + 0.0005 phosphatidylethanolamine (dioctadec-11-enoyl, n-C18:1) + 0.0005 Phosphatidylglycerol (didodecanoyl, n-C12:0) + 0.0005 Phosphatidylglycerol (dihexadecanoyl, n-C16:0) + 0.0005 Phosphatidylglycerol (dioctadecanoyl, n-C18:0) + 0.176 L-Phenylalanine + 0.21 L-Proline + 0.035 Putrescine + 0.205 L-Serine + 0.0005 Siroheme + 3e-06 Succinyl-CoA + 0.241 L-Threonine + 0.054 L-Tryptophan + 0.131 L-Tyrosine + 0.003 UDPglucose + 0.136 UTP + 0.402 L-Valine => 45.5608 ADP + 45.5603 H+ + 45.5628 Phosphate + 0.7302 Diphosphate